One subsystem of OptFlux repository model iCyn731, a genome-scale metabolic model of an organism that the file does not name: 11 reactions and 8 genes.
The model file names no subsystems; reactions are grouped by the subsystem or pathway that their identifiers have in BiGG, VMH, KEGG or MetaCyc, so a group may be only a fragment of its pathway.

1. ATP:alpha-D-glucose-1-phosphate adenyltransferase, EC 2.7.7.27
   H+ + ATP + Glucose-1-phosphate => PPi + ADPglucose  (cytosol)
   Genes: Cyan7425_4763

2. Maltose:orthophosphate 1-beta-D-glucosyltransferase, EC 2.4.1.8
   H+ + Phosphate + Maltose <=> D-Glucose + beta-D-Glucose 1-phosphate  (cytosol)
   Genes: Cyan7425_3917

3. alpha,alpha-Trehalose:orthophosphate beta-D-glucosyltransferase, EC 2.4.1.64
   H+ + Phosphate + TRHL <=> D-Glucose + beta-D-Glucose 1-phosphate  (cytosol)
   Genes: Cyan7425_3917

4. Amylomaltase (maltotriose), EC 2.4.1.25
   Maltose + Amylotriose <=> D-Glucose + Maltotetraose  (cytosol)
   Genes: Cyan7425_1055

5. Amylomaltase (maltotetraose), EC 2.4.1.25
   Maltose + Maltotetraose <=> D-Glucose + Maltopentaose  (cytosol)
   Genes: Cyan7425_1055

6. Amylomaltase (maltopentaose), EC 2.4.1.25
   Maltose + Maltopentaose <=> D-Glucose + Maltohexaose  (cytosol)
   Genes: Cyan7425_1055

7. beta-D-Glucose 1-phosphate 1,6-phosphomutase, EC 5.4.2.6
   beta-D-Glucose 1-phosphate <=> beta-D-Glucose 6-phosphate  (cytosol)
   Genes: Cyan7425_1738 or Cyan7425_3918

8. CTP:D-glucose-1-phosphate cytidylyltransferase, EC 2.7.7.33
   CTP + Glucose-1-phosphate <=> PPi + CDP-glucose  (cytosol)
   Genes: Cyan7425_2156 or Cyan7425_5185

9. 1,4-beta-D-Glucan glucohydrolase, EC 3.2.1.21
   H2O + CELB => 2 D-Glucose  (cytosol)
   Genes: Cyan7425_3061

10. beta-D-Glucoside glucohydrolase, EC 3.2.1.21
   H2O + CELB => 2 beta-D-Glucose  (cytosol)
   Genes: Cyan7425_3061

11. D-Glucoside glucohydrolase, EC 3.2.1.21
   H2O + D-Glucoside => D-Glucose + ROH  (cytosol)
   Genes: Cyan7425_3061

Genes: Cyan7425_4763, Cyan7425_3917, Cyan7425_1055, Cyan7425_1738, Cyan7425_3918, Cyan7425_2156, Cyan7425_5185, Cyan7425_3061

Subsystem: Starch and sucrose metabolism